2 reactions in ModelSEED biochemistry, ordered through shared intermediates.

1. rxn00647 | L-Cysteine:2-oxoglutarate aminotransferase | 2-Oxoglutarate + L-Cysteine <=> L-Glutamate + Mercaptopyruvate | EC 2.6.1.1, 2.6.1.3
2. rxn26463 | RXN0-6945.c | H+ + Mercaptopyruvate <=> Pyruvate + H2S

Name of this MetaCyc pathway: hydrogen sulfide biosynthesis I
Classes: Hydrogen Sulfide Biosynthesis; Sulfur Compound Metabolism; Inorganic Nutrient Metabolism; Degradation/Utilization/Assimilation